ModelSEED biochemistry: compounds

1,2-dihexadecanoyl-3-(9Z-hexadecenoyl)-sn-glycerol (cpd41426): formula C51H96O6, charge 0; SMILES CCCCCC/C=C\CCCCCCCC(=O)OC[C@@H](COC(=O)CCCCCCCCCCCCCCC)OC(=O)CCCCCCCCCCCCCCC; InChIKey FEKLSEFRUGWUOS-DLOIZKPKSA-N; synonyms (2R)-2,3-bis(hexadecanoyloxy)propyl (9Z)-hexadec-9-enoate; TAG(16:0/16:0/16:1); TAG(16:0/16:0/16:1n7); TAG(16:0/16:0/16:1w7); TAG(48:1); TG(16:0/16:0/16:1(9Z)); TG(16:0/16:0/16:1); TG(16:0/16:0/16:1n7); ChEBI 85427; reaction: 16:1-delta9-CoA + 1,2-dipalmitoylglycerol <=> CoA + 1,2-dihexadecanoyl-3-(9Z-hexadecenoyl)-sn-glycerol (rxn52154)
trans-3-hydroxy-L-proline residue (cpd41427): formula C5H7NO2R2, charge 0; SMILES *C(=O)[C@@H]1[C@@H](O)CCN1*; ChEBI 85428
dGMP residue (cpd41428): formula C10H11N5O6PR2, charge -1; SMILES *O[C@H]1C[C@H](n2cnc3c(=O)[nH]c(N)nc32)O[C@@H]1COP(*)(=O)[O-]; synonyms dGMP(1-) residue; ChEBI 85445
6-O-methyl dGMP residue (cpd41429): formula C11H13N5O6PR2, charge -1; SMILES *O[C@H]1C[C@H](n2cnc3c(OC)nc(N)nc32)O[C@@H]1COP(*)(=O)[O-]; ChEBI 85448
dCMP residue (cpd41430): formula C9H11N3O6PR2, charge -1; SMILES *O[C@H]1C[C@H](n2ccc(N)nc2=O)O[C@@H]1COP(*)(=O)[O-]; synonyms dCMP(1-) residue; deoxycytidine 5'-monophosphate(1-) residue; ChEBI 85452
5-methyl dCMP residue (cpd41431): formula C10H13N3O6PR2, charge -1; SMILES *O[C@H]1C[C@H](n2cc(C)c(N)nc2=O)O[C@@H]1COP(*)(=O)[O-]; synonyms 5-methyl dCMP(1-) residue; 5-methyldeoxycytidine 5'-monophosphate(1-) residue; ChEBI 85454
1,2-dioctanoyl-sn-glycero-3-phospho-(1-D-myo-inositol-4-phosphate) (cpd41432): formula C25H45O16P2, charge -3; SMILES CCCCCCCC(=O)OC[C@H](COP(=O)([O-])O[C@H]1[C@H](O)[C@@H](O)[C@H](OP(=O)([O-])[O-])[C@@H](O)[C@H]1O)OC(=O)CCCCCCC; InChIKey SNIQYSSXZJPPEL-LKTRINTESA-K; synonyms (2R)-2,3-bis(octanoyloxy)propyl (1R,2R,3R,4R,5S,6R)-2,3,5,6-tetrahydroxy-4-(phosphonatooxy)cyclohexyl phosphate; ChEBI 85468; reaction: H2O + 1,2-dioctanoyl-sn-glycero-3-phospho-(1-D-myo-inositol-4-phosphate) => Phosphate + 1,2-dioctanoyl-sn-glycero-3-phospho-(1D-myo-inositol) (rxn52162)
Co(II)-factor IV (cpd41433): formula C44H42CoN4O16, charge -6; SMILES CC1OC(=O)C[C@@]2(C)[C@H](CCC(=O)[O-])C3=CC4=[N+]5C(=CC6=[N+]7C(=C(CCC(=O)[O-])C6=CC(=O)[O-])CC6=[N+]8C(=C(CC(=O)[O-])[C@@]6(C)CCC(=O)[O-])C12[N]3[Co-2]785)[C@@H](CCC(=O)[O-])[C@]4(C)CC(=O)[O-]; InChIKey ZBRLQAAXGLLNEL-AJSUAYSOSA-H; ChEBI 85471; reaction: S-Adenosyl-L-methionine + H+ + Cobalt-factor III <=> S-Adenosyl-homocysteine + Co(II)-factor IV (rxn52166)
4-hydroxy-6-(2-hydroxytridecyl)-pyran-2-one (cpd41434): formula C18H30O4, charge 0; SMILES CCCCCCCCCCCC(O)Cc1cc(=O)cc(O)o1; InChIKey GXLHFVRCPWGGRT-UHFFFAOYSA-N; synonyms 3-hydroxytetradecanoyl triketide pyrone; 4-hydroxy-6-(2-hydroxytridecyl)-2H-pyran-2-one; ChEBI 85474; reaction: 2 H+ + 2 Malonyl-CoA + 3-hydroxytetradecanoyl-CoA <=> 3 CoA + 2 CO2 + 4-hydroxy-6-(2-hydroxytridecyl)-pyran-2-one (rxn52167)
4-hydroxy-6-(11-hydroxyheptadecyl)-pyran-2-one (cpd41435): formula C22H38O4, charge 0; SMILES CCCCCCC(O)CCCCCCCCCCc1cc(=O)cc(O)o1; InChIKey NCFBWEKDVLAZAA-UHFFFAOYSA-N; synonyms 12-hydroxyoctadecanoyl triketide pyrone; 4-hydroxy-6-(11-hydroxyheptadecyl)-2H-pyran-2-one; ChEBI 85475; reaction: 2 H+ + 2 Malonyl-CoA + 12-hydroxyoctadecanoyl-CoA <=> 3 CoA + 2 CO2 + 4-hydroxy-6-(11-hydroxyheptadecyl)-pyran-2-one (rxn52168)
4-hydroxy-6-(15-hydroxypentadecyl)-pyran-2-one (cpd41436): formula C20H34O4, charge 0; SMILES O=c1cc(O)cc(CCCCCCCCCCCCCCCO)o1; InChIKey UWPPNOFBMOEQQX-UHFFFAOYSA-N; synonyms 16-hydroxyhexadecanoyl triketide pyrone; 4-hydroxy-6-(15-hydroxypentadecyl)-2H-pyran-2-one; ChEBI 85477; reaction: 2 H+ + 2 Malonyl-CoA + 16-hydroxy-hexadecanoyl-CoA => 3 CoA + 2 CO2 + 4-hydroxy-6-(15-hydroxypentadecyl)-pyran-2-one (rxn52169)
4-hydroxy-6-(non-8-en-1-yl)-pyran-2-one (cpd41437): formula C14H20O3, charge 0; SMILES C=CCCCCCCCc1cc(=O)cc(O)o1; InChIKey IKYISTJOCAQVIM-UHFFFAOYSA-N; synonyms 4-hydroxy-6-(non-8-en-1-yl)-2H-pyran-2-one; 9-decenoyl triketide pyrone; ChEBI 85479; reaction: 2 H+ + 2 Malonyl-CoA + 9-decenoyl-CoA <=> 3 CoA + 2 CO2 + 4-hydroxy-6-(non-8-en-1-yl)-pyran-2-one (rxn52170)
4-hydroxy-6-(14-hydroxytetradecyl)-pyran-2-one (cpd41438): formula C19H32O4, charge 0; SMILES O=c1cc(O)cc(CCCCCCCCCCCCCCO)o1; InChIKey XQYXHPDYWOHVHV-UHFFFAOYSA-N; synonyms 15-hydroxypentadecanoyl triketide pyrone; 4-hydroxy-6-(14-hydroxytetradecyl)-2H-pyran-2-one; ChEBI 85481; reaction: 2 H+ + 2 Malonyl-CoA + 15-hydroxypentadecanoyl-CoA => 3 CoA + 2 CO2 + 4-hydroxy-6-(14-hydroxytetradecyl)-pyran-2-one (rxn52171)
6-(hexadecan-2-yl)-4-hydroxy-pyran-2-one (cpd41439): formula C21H36O3, charge 0; SMILES CCCCCCCCCCCCCCC(C)c1cc(=O)cc(O)o1; InChIKey RDDBYNLMLXAXBS-UHFFFAOYSA-N; synonyms 2-methylhexadecanoyl triketide pyrone; 6-(hexadecan-2-yl)-4-hydroxy-2H-pyran-2-one; ChEBI 85482; reaction: 2 H+ + 2 Malonyl-CoA + 2-methylhexadecanoyl-CoA <=> 3 CoA + 2 CO2 + 6-(hexadecan-2-yl)-4-hydroxy-pyran-2-one (rxn52172)
4-hydroxy-6-(2-methyldecyl)-pyran-2-one (cpd41440): formula C16H26O3, charge 0; SMILES CCCCCCCCC(C)Cc1cc(=O)cc(O)o1; InChIKey NYJOSXKUOWHMPK-UHFFFAOYSA-N; synonyms 3-methylundecanoyl triketide pyrone; 4-hydroxy-6-(2-methyldecyl)-2H-pyran-2-one; ChEBI 85483; reaction: 2 H+ + 2 Malonyl-CoA + 3-methylundecanoyl-CoA <=> 3 CoA + 2 CO2 + 4-hydroxy-6-(2-methyldecyl)-pyran-2-one (rxn52173)
4-hydroxy-6-(11-methylheptadecyl)-pyran-2-one (cpd41441): formula C23H40O3, charge 0; SMILES CCCCCCC(C)CCCCCCCCCCc1cc(=O)cc(O)o1; InChIKey JODXOYYLHATKFM-UHFFFAOYSA-N; synonyms 12-methyloctadecanoyl triketide pyrone; 4-hydroxy-6-(11-methylheptadecyl)-2H-pyran-2-one; ChEBI 85484; reaction: 2 H+ + 2 Malonyl-CoA + 12-methyloctadecanoyl-CoA <=> 3 CoA + 2 CO2 + 4-hydroxy-6-(11-methylheptadecyl)-pyran-2-one (rxn52174)
4-hydroxy-6-(11-methyldodecyl)-pyran-2-one (cpd41442): formula C18H30O3, charge 0; SMILES CC(C)CCCCCCCCCCc1cc(=O)cc(O)o1; InChIKey OYLXJYSSHXNTBX-UHFFFAOYSA-N; synonyms 12-methyltridecanoyl triketide pyrone; 4-hydroxy-6-(11-methyldodecyl)-2H-pyran-2-one; ChEBI 85485; reaction: 2 H+ + 2 Malonyl-CoA + 12-methyltridecanoyl-CoA <=> 3 CoA + 2 CO2 + 4-hydroxy-6-(11-methyldodecyl)-pyran-2-one (rxn52175)
a (3Z)-enoyl-CoA (cpd41443): formula C25H35N7O17P3RS, charge -4; SMILES */C=C\CC(=O)SCCNC(=O)CCNC(=O)[C@H](O)C(C)(C)COP(=O)([O-])OP(=O)([O-])OC[C@H]1O[C@@H](n2cnc3c(N)ncnc32)[C@H](O)[C@@H]1OP(=O)([O-])[O-]; synonyms (3Z)-enoyl-CoA(4-); ChEBI 85489; reaction: a (3Z)-enoyl-CoA <=> TRANS-D2-ENOYL-COA (rxn52178)
4-hydroxy-6-(13-hydroxy-2-oxononadecyl)pyran-2-one (cpd41444): formula C24H40O5, charge 0; SMILES CCCCCCC(O)CCCCCCCCCCC(=O)Cc1cc(=O)cc(O)o1; InChIKey DYCZAVDDNDDAQY-UHFFFAOYSA-N; synonyms 12-hydroxyoctadecanoyl tetraketide pyrone; 4-hydroxy-6-(13-hydroxy-2-oxononadecyl)-2H-pyran-2-one; ChEBI 85490; reaction: 3 H+ + 3 Malonyl-CoA + 12-hydroxyoctadecanoyl-CoA <=> 4 CoA + 3 CO2 + 4-hydroxy-6-(13-hydroxy-2-oxononadecyl)pyran-2-one (rxn52182)
epivancomycin (cpd41445): formula C66H76Cl2N9O24, charge 1; SMILES C[NH2+][C@H](CC(C)C)C(=O)N[C@H]1C(=O)N[C@@H](CC(N)=O)C(=O)N[C@H]2C(=O)N[C@H]3C(=O)N[C@H](C(=O)N[C@H](C(=O)[O-])c4cc(O)cc(O)c4-c4cc3ccc4O)[C@H](O)c3ccc(c(Cl)c3)Oc3cc2cc(c3O[C@@H]2O[C@H](CO)[C@@H](O)[C@H](O)[C@H]2O[C@H]2C[C@](C)([NH3+])[C@@H](O)[C@H](C)O2)Oc2ccc(cc2Cl)[C@H]1O; InChIKey MYPYJXKWCTUITO-UNZADAAQSA-O; ChEBI 85491; reaction: dTDP-L-vancosamine + Desvancosaminyl-vancomycin <=> H+ + dTDP + epivancomycin (rxn52179)
4-hydroxy-6-(17-hydroxy-2-oxoheptadecyl)pyran-2-one (cpd41446): formula C22H36O5, charge 0; SMILES O=C(CCCCCCCCCCCCCCCO)Cc1cc(=O)cc(O)o1; InChIKey ZWCUZIBCFAGCIW-UHFFFAOYSA-N; synonyms 16-hydroxyhexadecanoyl tetraketide pyrone; 4-hydroxy-6-(17-hydroxy-2-oxoheptadecyl)-2H-pyran-2-one; ChEBI 85492; reaction: 3 H+ + 3 Malonyl-CoA + 16-hydroxy-hexadecanoyl-CoA <=> 4 CoA + 3 CO2 + 4-hydroxy-6-(17-hydroxy-2-oxoheptadecyl)pyran-2-one (rxn52183)
4-hydroxy-6-(2-oxoundec-10-en-1-yl)pyran-2-one (cpd41448): formula C16H22O4, charge 0; SMILES C=CCCCCCCCC(=O)Cc1cc(=O)cc(O)o1; InChIKey JLZPRGZHOGGUFK-UHFFFAOYSA-N; synonyms 4-hydroxy-6-(2-oxoundec-10-en-1-yl)-2H-pyran-2-one; 9-decenoyl tetraketide pyrone; ChEBI 85494; reaction: 3 H+ + 3 Malonyl-CoA + 9-decenoyl-CoA <=> 4 CoA + 3 CO2 + 4-hydroxy-6-(2-oxoundec-10-en-1-yl)pyran-2-one (rxn52184)
4-hydroxy-6-(16-hydroxy-2-oxohexadecyl)pyran-2-one (cpd41449): formula C21H34O5, charge 0; SMILES O=C(CCCCCCCCCCCCCCO)Cc1cc(=O)cc(O)o1; InChIKey QVQIZPIRKPAEFO-UHFFFAOYSA-N; synonyms 15-hydroxypentadecanoyl tetraketide pyrone; 4-hydroxy-6-(16-hydroxy-2-oxohexadecyl)-2H-pyran-2-one; ChEBI 85495; reaction: 3 H+ + 3 Malonyl-CoA + 15-hydroxypentadecanoyl-CoA <=> 4 CoA + 3 CO2 + 4-hydroxy-6-(16-hydroxy-2-oxohexadecyl)pyran-2-one (rxn52185)
4-hydroxy-6-(3-methyl-2-oxoheptadecyl)pyran-2-one (cpd41450): formula C23H38O4, charge 0; SMILES CCCCCCCCCCCCCCC(C)C(=O)Cc1cc(=O)cc(O)o1; InChIKey IZLOGVSWDRZHDZ-UHFFFAOYSA-N; synonyms 2-methylhexadecanoyl tetraketide pyrone; 4-hydroxy-6-(3-methyl-2-oxoheptadecyl)-2H-pyran-2-one; ChEBI 85496; reaction: 3 H+ + 3 Malonyl-CoA + 2-methylhexadecanoyl-CoA <=> 4 CoA + 3 CO2 + 4-hydroxy-6-(3-methyl-2-oxoheptadecyl)pyran-2-one (rxn52186)
4-hydroxy-6-(4-methyl-2-oxododecyl)pyran-2-one (cpd41451): formula C18H28O4, charge 0; SMILES CCCCCCCCC(C)CC(=O)Cc1cc(=O)cc(O)o1; InChIKey UFNKZSUNCDKVAP-UHFFFAOYSA-N; synonyms 3-methylundecanoyl tetraketide pyrone; 4-hydroxy-6-(4-methyl-2-oxododecyl)-2H-pyran-2-one; ChEBI 85497; reaction: 3 H+ + 3 Malonyl-CoA + 3-methylundecanoyl-CoA <=> 4 CoA + 3 CO2 + 4-hydroxy-6-(4-methyl-2-oxododecyl)pyran-2-one (rxn52187)
4-hydroxy-6-(13-methyl-2-oxononadecyl)pyran-2-one (cpd41452): formula C25H42O4, charge 0; SMILES CCCCCCC(C)CCCCCCCCCCC(=O)Cc1cc(=O)cc(O)o1; InChIKey LFFCXHWVTOUGCC-UHFFFAOYSA-N; synonyms 12-methyloctadecanoyl tetraketide pyrone; 4-hydroxy-6-(13-methyl-2-oxononadecyl)-2H-pyran-2-one; ChEBI 85498; reaction: 3 H+ + 3 Malonyl-CoA + 12-methyloctadecanoyl-CoA <=> 4 CoA + 3 CO2 + 4-hydroxy-6-(13-methyl-2-oxononadecyl)pyran-2-one (rxn52188)
4-hydroxy-6-(13-methyl-2-oxotetradecyl)pyran-2-one (cpd41453): formula C20H32O4, charge 0; SMILES CC(C)CCCCCCCCCCC(=O)Cc1cc(=O)cc(O)o1; InChIKey NSARGQJWSHYXPX-UHFFFAOYSA-N; synonyms 12-methyltridecanoyl tetraketide pyrone; 4-hydroxy-6-(13-methyl-2-oxotetradecyl)-2H-pyran-2-one; ChEBI 85499; reaction: 3 H+ + 3 Malonyl-CoA + 12-methyltridecanoyl-CoA <=> 4 CoA + 3 CO2 + 4-hydroxy-6-(13-methyl-2-oxotetradecyl)pyran-2-one (rxn52189)
N(4)-(beta-D-glucosyl)-L-asparagine residue (cpd41454): formula C10H17N2O7R2, charge 1; SMILES *[NH2+][C@@H](CC(=O)N[C@@H]1O[C@H](CO)[C@@H](O)[C@H](O)[C@H]1O)C(*)=O; synonyms N(4)-(beta-D-glucosaminyl)-L-asparagine residue; beta-D-glucosaminyl-L-asparagine residue; ChEBI 85501
9alpha-hydroxy-3-oxochola-1,4-dien-22-oate (cpd41455): formula C22H29O4, charge -1; SMILES C[C@H](C(=O)[O-])[C@H]1CC[C@H]2[C@@H]3CC=C4CC(=O)C=C[C@]4(C)[C@@]3(O)CC[C@]12C; InChIKey CWUYOPDWJYEIIX-MPITXTFFSA-M; ChEBI 85553; reaction: NADH + O2 + H+ + 1,4-BNC => H2O + NAD + 9alpha-hydroxy-3-oxochola-1,4-dien-22-oate (rxn52194)
3,17-dihydroxy-9,10-secoandrost-1,3,5(10)-triene-9-one (cpd41456): formula C19H26O3, charge 0; SMILES Cc1ccc(O)cc1CCC1C(=O)CC[C@]2(C)C(O)CC[C@@H]12; InChIKey KNUPPCXYOSQLJL-JZRYZNKLSA-N; synonyms (8xi)-3,17-dihydroxy-9,10-secoandrosta-1,3,5(10)-trien-9-one; ChEBI 85575; reaction: O2 + FMNH2 + 3,17-dihydroxy-9,10-secoandrost-1,3,5(10)-triene-9-one => H2O + FMN + 3,4,17-trihydroxy-9,10-secoandrost-1,3,5(10)-triene-9-one (rxn52195)
3,4,17-trihydroxy-9,10-secoandrost-1,3,5(10)-triene-9-one (cpd41457): formula C19H26O4, charge 0; SMILES Cc1ccc(O)c(O)c1CCC1C(=O)CC[C@]2(C)C(O)CC[C@@H]12; InChIKey XRMKFJVUFYGENU-AYSYYIBYSA-N; synonyms (8xi)-3,4,17-trihydroxy-9,10-secoandrosta-1,3,5(10)-trien-9-one; 3,4,17-THSA; ChEBI 85576; reaction: O2 + FMNH2 + 3,17-dihydroxy-9,10-secoandrost-1,3,5(10)-triene-9-one => H2O + FMN + 3,4,17-trihydroxy-9,10-secoandrost-1,3,5(10)-triene-9-one (rxn52195)